Pathway: S-adenosyl-L-methionine biosynthesis
Organism: Listeria innocua serovar 6a (strain ATCC BAA-680 / CLIP 11262)

Class: Amino-acid biosynthesis

Sub-pathway: S-adenosyl-L-methionine from L-methionine
Step 1 of 1: S-adenosylmethionine synthase, gene metK (lin1773), UniProt Q92AZ5, EC 2.5.1.6
  L-methionine + ATP + H2O = S-adenosyl-L-methionine + phosphate + diphosphate [RHEA:21080]
  Cofactors: Mg(2+), K(+)
  Location: Cytoplasm
  Evidence for the pathway: by sequence model
